Reaction: H2O + 2-Hydroxysuccinamate <-> NH3 + Malate (SABIO-RK)

Arabidopsis thaliana: omega-amidase (EC 3.5.1.3), NLP3 (Q8RUF8). Source: Identification and characterization of omega-amidase as an enzyme metabolically linked to asparagine transamination in Arabidopsis (PMID 24461228).
  2-Hydroxysuccinamate + H2O => Malate + NH3; recombinant; pH 8.5, 30 °C; Vmax/Km(2-Hydroxysuccinamate) 0.155 ± 0.003 katal M^-1 g^-1, concentration(unknown compound) 0.01 mg/ml, Vmax 0.000865 ± 7e-06 katal g^-1, concentration(2-Hydroxysuccinamate) 0.001 to 0.01 M, Km(2-Hydroxysuccinamate) 0.00558 ± 0.00013 M